Pathway figure: Apoptosis induced by high levels of NO is mediated via activation of the extrinsic apoptosis pathway which involves the TNFR and Fas/Death Receptors
Paper: The Role of Nitric Oxide in Cancer: Master Regulator or NOt?. Faizan H. Khan, et al. Int J Mol Sci. 2020 Dec;21(24):9393. PMC7763974, F4
Possible Homo sapiens genes, matched automatically to the figure's text: FAS, TRADD, TRAF2, FADD, TRAF6, MKKS, BID, BAX

Caption: Apoptosis induced by high levels of NO is mediated via activation of the extrinsic apoptosis pathway which involves the TNFR and Fas/Death Receptors. In contrast, low levels of NO repress the intrinsic apoptosis pathway in a cGMP dependent manner (low NO, dashed line; high NO, solid line). Created with BioRender.com.
